5-methyl-N-(4-nitrophenyl)-1-oxo-1lambda4-thiophene-2-carboxamide (cpd35813) in ModelSEED biochemistry

formula C12H10N2O4S, charge 0, mass 278.282; SMILES CC1=S(=O)=C(C(=O)Nc2ccc([N+](=O)[O-])cc2)C=C1; InChIKey GYWZKEFFANCZJX-UHFFFAOYSA-N

MetaCyc CPD-20000

Formed in:
- NADPH + O2 + H+ + 5-methyl-N-(4-nitrophenyl)thiophene-2-carboxamide => H2O + NADP + 5-methyl-N-(4-nitrophenyl)-1-oxo-1lambda4-thiophene-2-carboxamide (rxn43442)
Consumed in:
- NADPH + O2 + H+ + 5-methyl-N-(4-nitrophenyl)-1-oxo-1lambda4-thiophene-2-carboxamide => H2O + NADP + 5-methyl-N-(4-nitrophenyl)-1,1-dioxo-1lambda6-thiophene-2-carboxamide (rxn43990)